B4GALT1 (Homo sapiens): relations recorded in Comparative Toxicogenomics Database
Pathway Commons computed the links between genes from records about chemicals. Many just mean that two genes share a chemical or a treatment in the cited papers.

B4GALT1 controls production of keratan sulfate [PMID 12218059].
B4GALT1 has its expression controlled by NOG [PMID 27188386].
B4GALT1 is affected by (+)-catechin [PMID 21882252]; (-)-demecolcine [PMID 23649840]; 17alpha-ethynylestradiol [PMID 14605097, 17555576, 17942748]; 17beta-estradiol [PMID 14605097, 31614463]; 17beta-hydroxy-5alpha-androstan-3-one [PMID 29581250]; 2,3,7,8-tetrachlorodibenzodioxine [PMID 19684285]; 2-tert-butylhydroquinone [PMID 35724838]; 4,4'-sulfonyldiphenol [PMID 34186270]; 4-(N-nitrosomethylamino)-1-(3-pyridyl)butan-1-one [PMID 21882252]; 4-nonylphenol [PMID 14605097]; 4-octylphenol [PMID 14605097]; Aflatoxin B2 alpha [PMID 30157460]; Bardoxolone methyl [PMID 35724838]; CGP 52608 [PMID 28238834]; Phosphorus [PMID 17715259]; acetylsalicylic acid [PMID 15456535]; all-trans-retinoic acid [PMID 21934132]; andrographolide [PMID 35724838]; benzo[a]pyrene [PMID 21882252]; benzo[a]pyrene diol epoxide I [PMID 19150397]; benzo[e]pyrene [PMID 30157460]; bis(2-ethylhexyl) phthalate [PMID 31163220]; bisphenol A [PMID 25047013, 29458080, 34186270, 34947998]; calcitriol [PMID 16002434]; cobalt dichloride [PMID 19376846].
B4GALT1 is affected by coumarin [PMID 35688186]; dexamethasone [PMID 25047013]; diazinon [PMID 22964155]; diethylstilbestrol [PMID 14605097, 36621641]; dorsomorphin [PMID 27188386]; doxorubicin [PMID 16404146, 29803840]; estriol [PMID 14605097]; genistein [PMID 14605097]; glycidyl methacrylate [PMID 36641056]; ivermectin [PMID 32959892]; lithium chloride [PMID 23527032]; malathion [PMID 32069766]; methapyrilene [PMID 30157460]; paracetamol [PMID 17942131, 21420995, 22230336]; paricalcitol [PMID 17715259]; phenylmercury acetate [PMID 26272509, 27188386]; silicon dioxide [PMID 25351596]; sulforaphane [PMID 35724838]; sunitinib [PMID 31533062]; tunicamycin [PMID 29453283]; valproic acid [PMID 23179753, 23527032, 27188386].
B4GALT1 is in a complex with RORA.